Tmcc3 (MGI:MGI:2442900)
Organism: Mus musculus
Type: Gene Ontology causal activity model

Annotated activities:
- Tmcc3 has 14-3-3 protein binding [PMID 27697108]
- Tmcc3 has identical protein binding [PMID 27697108]
- Tmcc3 has no recorded biological process [GO_REF:0000015]
Other statements:
- Tmcc3 (located in endoplasmic reticulum) [PMID 27697108]